Carbamate kinase (arcC, PA5173)

Organism: Pseudomonas aeruginosa PAO1
Location: Cytoplasm (Potential)
General function: Involved in cellular amino acid biosynthetic process
Specific function: ATP + NH(3) + CO(2) = ADP + carbamoyl phosphate

Metabolites:
Adenosine triphosphate; ADP; Ammonia; Ammonium; Carbamic acid; Carbamoylphosphate; Carbon dioxide; Hydrogen ion; Water

Gene Ontology:
Function: carbamate kinase activity; catalytic activity; kinase activity; transferase activity; transferase activity, transferring phosphorus-containing groups
Process: arginine metabolic process; cellular amino acid and derivative metabolic process; cellular amino acid biosynthetic process; cellular amino acid metabolic process; cellular metabolic process; glutamine family amino acid metabolic process; metabolic process